acyl-CoA 6-desaturase
Rhea reaction RHEA:47144

Enzyme classification: EC 1.14.19.3, acyl-CoA 6-desaturase
Equation: (9Z,12Z,15Z)-octadecatrienoyl-CoA + 2 Fe(II)-[cytochrome b5] + O2 + 2 H(+) = (6Z,9Z,12Z,15Z)-octadecatetraenoyl-CoA + 2 Fe(III)-[cytochrome b5] + 2 H2O
Left side:
- (9Z,12Z,15Z)-octadecatrienoyl-CoA [α-linolenoyl-CoA(4−)]: CHEBI:74034; formula C39H60N7O17P3S, charge -4; SMILES CC/C=C\C/C=C\C/C=C\CCCCCCCC(=O)SCCNC(=O)CCNC(=O)[C@H](O)C(C)(C)COP(=O)([O-])OP(=O)([O-])OC[C@H]1O[C@@H](n2cnc3c(N)ncnc32)[C@H](O)[C@@H]1OP(=O)([O-])[O-]
- O2 [dioxygen]: CHEBI:15379; formula O2, charge 0; SMILES O=O
- 2 x Fe(II)-[cytochrome b5]: GENERIC:10438; reactive part Fe(2+) (CHEBI:29033)
- 2 x H(+) [hydron]: CHEBI:15378; formula H, charge 1; SMILES [H+]
Right side:
- (6Z,9Z,12Z,15Z)-octadecatetraenoyl-CoA [(6Z,9Z,12Z,15Z)-octadecatetraenoyl-CoA(4−)]: CHEBI:71489; formula C39H58N7O17P3S, charge -4; SMILES CC/C=C\C/C=C\C/C=C\C/C=C\CCCCC(=O)SCCNC(=O)CCNC(=O)[C@H](O)C(C)(C)COP(=O)([O-])OP(=O)([O-])OC[C@H]1O[C@@H](n2cnc3c(N)ncnc32)[C@H](O)[C@@H]1OP(=O)([O-])[O-]
- 2 x Fe(III)-[cytochrome b5]: GENERIC:10439; reactive part Fe(3+) (CHEBI:29034)
- 2 x H2O [water]: CHEBI:15377; formula H2O, charge 0; SMILES O
Reaction SMILES (left to right): CC/C=C\C/C=C\C/C=C\CCCCCCCC(=O)SCCNC(=O)CCNC(=O)[C@H](O)C(C)(C)COP(=O)([O-])OP(=O)([O-])OC[C@H]1O[C@@H](N2C=NC3=C2N=CN=C3N)[C@H](O)[C@@H]1OP(=O)([O-])[O-].[Fe+2].[Fe+2].O=O.[H+].[H+]>>CC/C=C\C/C=C\C/C=C\C/C=C\CCCCC(=O)SCCNC(=O)CCNC(=O)[C@H](O)C(C)(C)COP(=O)([O-])OP(=O)([O-])OC[C@H]1O[C@@H](N2C=NC3=C2N=CN=C3N)[C@H](O)[C@@H]1OP(=O)([O-])[O-].[Fe+3].[Fe+3].[H]O[H].[H]O[H]
Status: approved, chemically balanced.
Gene Ontology function: GO:0016213 acyl-CoA 6-desaturase activity
Cross-references: MetaCyc RXN-13426; KEGG R07933
Specific form of: (9Z,12Z,15Z)-octadecatrienoyl-CoA + AH2 + O2 = (6Z,9Z,12Z,15Z)-octadecatetraenoyl-CoA + A + 2 H2O (RHEA:36895)

Enzymes curated in Swiss-Prot (11 proteins, 11 organisms):
- Caenorhabditis elegans: fat-3, Delta(6)-fatty-acid desaturase fat-3 (Q23221; physiological direction left-to-right; experimental; PMID:11972048)
- Danio rerio (Zebrafish) (Brachydanio rerio): fads2, Acyl-CoA 6-desaturase (Q9DEX7; physiological direction left-to-right; experimental; PMID:11724940)
- Mus musculus (Mouse): Fads2, Acyl-CoA 6-desaturase (Q9Z0R9; physiological direction left-to-right; experimental; PMID:9867867)
- Papio anubis (Olive baboon): FADS2, Acyl-CoA 6-desaturase (B8R1K0; physiological direction left-to-right; experimental; PMID:19202133)
- Rattus norvegicus (Rat): Fads2, Acyl-CoA 6-desaturase (Q9Z122; physiological direction left-to-right; experimental; PMID:11988075, PMID:24070791)
- Siganus canaliculatus (White-spotted spinefoot) (Chaetodon canaliculatus): fad1, Acyl-CoA Delta-6 desaturase (B2KKL4; physiological direction left-to-right; experimental; PMID:20826444)
- Bos taurus (Bovine): FADS2, Acyl-CoA 6-desaturase (A4FV48; physiological direction left-to-right; by similarity)
- Homo sapiens (Human): FADS2, Acyl-CoA 6-desaturase (O95864; physiological direction left-to-right; by similarity)
- Macaca fascicularis (Crab-eating macaque) (Cynomolgus monkey): FADS2, Acyl-CoA 6-desaturase (Q4R749; physiological direction left-to-right; by similarity)
- Pongo abelii (Sumatran orangutan) (Pongo pygmaeus abelii): FADS2, Acyl-CoA 6-desaturase (Q5REA7; physiological direction left-to-right; by similarity)
- Tachysurus fulvidraco (Yellow catfish) (Pimelodus fulvidraco): FADS2, Fatty acid desaturase 2 (A0A0C5PRW9; by similarity)

Literature: PMID:12713571, PMID:7212717, PMID:10903473, PMID:15769252, PMID:9867867
